Mitochondrial protein-linked DNA breaks perturb mitochondrial gene transcription and trigger free radical–induced DNA damage
Mitochondrial protein-linked DNA breaks perturb mitochondrial gene transcription and trigger free radical–induced DNA damage. Shih-Chieh Chiang, et al. Sci Adv. 2017 Apr;3(4):e1602506. PMC5409496, F6

(A) Under basal condition, the catalytic cycle of TOP1mt is facilitated by the removal of TOP1mt-cc by TDP1. Transcription of the mitochondrial subunits of the ETC complexes is balanced with transcription of the nuclear subunits, resulting in the proper assembly of the ETC complexes. Efficient functioning of ETC complexes promotes ATP production by OXPHOS, generating membrane potential that prevents formation of ROS. (B) In the absence of TDP1, TOP1mt-cc accumulate, which inhibit mitochondrial transcription without affecting transcription of the nuclear subunits, leading to misassembly of complex III. OXPHOS efficiency is reduced and ROS production is increased. (C) When excessive TOP1mt-cc are formed (for example, because of trapping by oxidized DNA lesions or TOP1mt poison), compensatory up-regulation of TDP1 activity accelerates TOP1mt catalytic cycle and promotes mitochondrial transcription. However, without proportional increase in nuclear transcription, misassembly of ETC complexes leads to a reduction in OXPHOS and an elevation of ROS production. Mito., mitochondrial; Nucl., nuclear.

Possible Homo sapiens genes, matched automatically to the figure's text: TDP1, TOP1MT, PPARD, SDHA, SDHB, SDHC, SDHD, NDUFS1, NDUFS2, NDUFS3, NDUFS7, NDUFS8, NDUFV1, NDUFV2, NDUFAB1, NDUFA1, NDUFA2, NDUFA3, NDUFA5, NDUFA6, NDUFA7, NDUFA8, NDUFA9, NDUFA10, NDUFA11, NDUFA12, NDUFA13, NDUFB1, NDUFB2, NDUFB3, NDUFB4, NDUFB5, NDUFB6, NDUFB7, NDUFB8, NDUFB9, NDUFB10, NDUFB11, NDUFC1, NDUFC2, NDUFS4, NDUFS5, NDUFS6, NDUFV3, CYC1, UQCRB, UQCRC1, UQCRC2, UQCRFS1, UQCRH, UQCRQ, UQCR10, UQCR11, ATP8A2
